Ligand: CLC
Organism: Homo sapiens
Protein name: Galectin-10

Receptors in cell-cell communication lists:
1. CNTFR (Ciliary neurotrophic factor receptor subunit alpha): listed by ConnectomeDB2025; PMID 10966616